Organism: Homo sapiens
Source: UniProt keyword, keyword

Members (2041):
- 113, AAAS, AAGAB, ABCA1, ABCA10, ABCA12, ABCA13, ABCA2, ABCA3, ABCA4, ABCA5, ABCA6, ABCA7, ABCA8, ABCA9, ABCB1, ABCB10, ABCB11, ABCB4, ABCB5, ABCB6, ABCB7, ABCB8, ABCB9, ABCC1, ABCC10, ABCC11, ABCC12, ABCC2, ABCC3, ABCC4, ABCC5, ABCC6, ABCC8, ABCC9, ABCD1, ABCD2, ABCD3, ABCD4, ABCG1, ABCG2, ABCG4, ABCG5, ABCG8, ABRA, ACAP1, ACBD5, ACTN4, ADAMTS9, AFM
- AFTPH, AGAP1, AGAP2, AGFG1, AHCTF1, AIFM3, AKAP8, AKIRIN2, AKT1, AKT2, AKTIP, ALYREF, AMN, ANK2, ANKH, ANKRD27, ANKRD50, ANO1, ANO2, ANO3, ANO4, ANO6, ANO7, ANO9, AP1AR, AP1B1, AP1G1, AP1G2, AP1M1, AP1M2, AP1S1, AP1S2, AP1S3, AP2A1, AP2A2, AP2B1, AP2M1, AP2S1, AP3B1, AP3B2, AP3D1, AP3M1, AP3M2, AP3S1, AP3S2, AP4B1, AP4E1, AP4M1, AP4S1, AP5B1
- AP5M1, AP5S1, AP5Z1, APBA1, APBA2, APBA3, APOA1, APOA2, APOA4, APOA5, APOB, APOBR, APOC1, APOC2, APOC3, APOC4, APOD, APOE, APOF, APOL1, APOL2, APOL3, APOL4, APOL5, APOL6, APOM, APOO, APPBP2, AQP1, AQP10, AQP11, AQP12A, AQP12B, AQP2, AQP3, AQP4, AQP5, AQP6, AQP7, AQP7B, AQP8, AQP9, ARC, ARCN1, ARF1, ARF3, ARF4, ARF5, ARF6, ARFGAP1
- ARFGAP2, ARFGAP3, ARFGEF1, ARFGEF2, ARHGAP33, ARL17A, ARL3, ARL4C, ARL6, ARL8A, ARL8B, ARRB1, ARRB2, ARV1, ASIC1, ASIC2, ASIC3, ASIC4, ASIC5, ASTN2, ATCAY, ATG10, ATG16L1, ATG16L2, ATG2A, ATG2B, ATG3, ATG4A, ATG4B, ATG4C, ATG4D, ATG7, ATG9A, ATG9B, ATOX1, ATP10A, ATP10B, ATP10D, ATP11A, ATP11B, ATP11C, ATP12A, ATP13A1, ATP13A2, ATP1A1, ATP1A2, ATP1A3, ATP1A4, ATP1B1, ATP1B2
- ATP1B3, ATP2A1, ATP2A2, ATP2A3, ATP2B1, ATP2B2, ATP2B3, ATP2B4, ATP2C1, ATP2C2, ATP4A, ATP4B, ATP5F1A, ATP5F1B, ATP5F1C, ATP5F1D, ATP5F1E, ATP5F1EP2, ATP5MC1, ATP5MC2, ATP5MC3, ATP5ME, ATP5MF, ATP5MG, ATP5MGL, ATP5PB, ATP5PD, ATP5PF, ATP5PO, ATP6AP1, ATP6V0A1, ATP6V0A2, ATP6V0A4, ATP6V0B, ATP6V0C, ATP6V0D1, ATP6V0D2, ATP6V0E1, ATP6V0E2, ATP6V1A, ATP6V1B1, ATP6V1B2, ATP6V1C1, ATP6V1C2, ATP6V1D, ATP6V1E1, ATP6V1E2, ATP6V1F, ATP6V1G1, ATP6V1G2
- ATP6V1G3, ATP6V1H, ATP7A, ATP7B, ATP8A1, ATP8A2, ATP8B1, ATP8B2, ATP8B3, ATP8B4, ATP9A, ATP9B, AZIN2, BAG6, BAIAP3, BBIP1, BBS1, BBS2, BBS4, BBS5, BBS7, BBS9, BCAP29, BCAP31, BEST1, BEST2, BEST3, BEST4, BET1, BET1L, BICD2, BICDL1, BLZF1, BNIP1, BSPRY, BTF3, C2CD2L, C2CD5, C2orf69, C5orf63, CACHD1, CACNA1A, CACNA1B, CACNA1C, CACNA1D, CACNA1E, CACNA1F, CACNA1G, CACNA1H, CACNA1I
- CACNA1S, CACNA2D1, CACNA2D2, CACNA2D3, CACNA2D4, CACNB1, CACNB2, CACNB3, CACNB4, CACNG1, CACNG2, CACNG3, CACNG4, CACNG6, CACNG7, CACNG8, CADPS, CADPS2, CALHM1, CALHM2, CALHM3, CALHM4, CALHM5, CALHM6, CAMLG, CASC3, CATSPER1, CATSPER2, CATSPER3, CATSPER4, CBLIF, CCDC22, CCDC51, CCDC91, CCDC93, CD36, CD63, CDH17, CEP131, CEP290, CEP41, CERT1, CETN2, CETN3, CETP, CFTR, CHCHD4, CHMP1A, CHMP1B, CHMP2A
- CHMP2B, CHMP3, CHMP4A, CHMP4B, CHMP4C, CHMP5, CHMP6, CHMP7, CHP1, CHP2, CHRNA1, CHRNA10, CHRNA2, CHRNA3, CHRNA4, CHRNA5, CHRNA6, CHRNA7, CHRNA9, CHRNB1, CHRNB2, CHRNB3, CHRNB4, CHRND, CHRNE, CHRNG, CHTOP, CIDEC, CLCA1, CLCA2, CLCA4, CLCC1, CLCN1, CLCN2, CLCN3, CLCN4, CLCN5, CLCN6, CLCN7, CLCNKA, CLCNKB, CLDN10, CLDN15, CLDN16, CLDN17, CLDN4, CLIC1, CLIC2, CLIC3, CLIC4
- CLIC5, CLIC6, CLIP1, CLN3, CLPTM1L, CMTM6, CNGA1, CNGA2, CNGA3, CNGA4, CNGB1, CNGB3, CNIH1, CNIH4, CNNM1, CNNM2, CNNM3, CNNM4, COG1, COG2, COG3, COG4, COG5, COG6, COG7, COG8, COMMD1, COMMD3, COMMD9, COPA, COPB1, COPB2, COPE, COPG1, COPG2, COPZ1, COPZ2, CORO7, CPLANE2, CPLX1, CPLX2, CPLX3, CPLX4, CPT1A, CPT1B, CPT2, CPTP, CRABP1, CRABP2, CRACR2A
- CRAT, CREBRF, CROT, CSE1L, CTNS, CUBN, CUL3, CUX1, CYB561, CYB561A3, CYB561D1, CYB561D2, CYB5A, CYB5B, CYBA, CYBB, CYBRD1, CYC1, CYCS, DAB2, DBI, DBNL, DCTN1, DDX25, DDX39B, DENND1A, DENND1B, DENND2A, DENND4C, DERL1, DGKD, DHX36, DHX9, DMAC2L, DMBT1, DNAJC13, DNAJC14, DNAJC15, DNAJC19, DNAJC24, DOP1A, DOP1B, DTX3L, DUOXA1, DUOXA2, DYNC1H1, DYNC1I1, DYNC1I2, DYNC1LI1, DYNC1LI2
- DYNLL1, DYNLL2, DYNLRB1, DYNLRB2, DYNLT1, DYNLT2, DYNLT3, ECT2, EFHB, EHBP1, EHD1, EHD3, EIF4A3, EIF4E, EIF4ENIF1, ENOX1, ENOX2, ENTR1, ENY2, EPB41, EPB41L2, EPS15, ERC1, ERGIC1, ERGIC2, ERGIC3, ERO1A, ERO1B, ERVK-16, ERVK-19, ERVK-21, ERVK-25, ERVK-6, ERVK-8, ERVK-9, ESYT1, ESYT2, ESYT3, ETFA, ETFB, ETFDH, EXOC1, EXOC2, EXOC3, EXOC4, EXOC5, EXOC6, EXOC6B, EXOC7, EXOC8
- FABP1, FABP12, FABP2, FABP3, FABP4, FABP5, FABP5P3, FABP6, FABP7, FABP9, FADS1, FADS2, FADS2B, FADS3, FCHSD2, FDX1, FDX2, FDXR, FEZ1, FHIP1B, FKBP15, FLVCR1, FLVCR2, FMN2, FMR1, FOLR1, FOLR2, FOXRED1, FRRS1, FUZ, FXN, FXYD1, FXYD2, FXYD3, FXYD4, FXYD5, FXYD6, FXYD6P3, FXYD7, FYTTD1, G3BP1, G3BP2, GABARAP, GABARAPL2, GABRA1, GABRA2, GABRA3, GABRA4, GABRA5, GABRA6
- GABRB1, GABRB2, GABRB3, GABRD, GABRE, GABRG1, GABRG2, GABRG3, GABRP, GABRQ, GABRR1, GABRR2, GABRR3, GBF1, GC, GCC2, GET3, GET4, GGA1, GGA2, GGA3, GLE1, GLRA1, GLRA2, GLRA3, GLRB, GLRX, GLRX2, GLTP, GNAI1, GOLGA2, GOLIM4, GOLPH3, GOLT1A, GOLT1B, GOPC, GORASP1, GOSR1, GOSR2, GOT2, GPIHBP1, GPM6B, GPR89A, GPR89B, GPSM2, GRAMD1A, GRAMD1B, GRAMD1C, GRIA1, GRIA2
- GRIA3, GRIA4, GRID1, GRID2, GRIK1, GRIK2, GRIK3, GRIK4, GRIK5, GRIN1, GRIN2A, GRIN2B, GRIN2C, GRIN2D, GRIN3A, GRIN3B, GRIPAP1, GULP1, HAP1, HBA2, HBB, HBD, HBE1, HBG1, HBG2, HBM, HBQ1, HBZ, HCN1, HCN2, HCN3, HCN4, HDLBP, HEATR5B, HEPH, HEPHL1, HERC1, HERV-K104, HERVK, HFE, HGS, HIGD1A, HIGD2A, HIKESHI, HNRNPA1, HNRNPA1L2, HNRNPA2B1, HOOK1, HOOK2, HOOK3
- HPX, HSF1, HTR3A, HTR3B, HTR3C, HTR3D, HTR3E, HVCN1, ICA1, IER3IP1, IFT25, IFT27, IFT56, IGF2BP1, IGF2BP2, IGF2BP3, IGF2R, IPO11, IPO13, IPO4, IPO5, IPO7, IPO8, IPO9, ITPR1, ITPR2, ITPR3, ITSN1, IWS1, JAGN1, JAKMIP1, KCNA1, KCNA10, KCNA2, KCNA3, KCNA4, KCNA5, KCNA6, KCNA7, KCNAB1, KCNAB2, KCNAB3, KCNB1, KCNB2, KCNC1, KCNC2, KCNC3, KCNC4, KCND1, KCND2
- KCND3, KCNE1, KCNE2, KCNE3, KCNE4, KCNF1, KCNG1, KCNG2, KCNG3, KCNG4, KCNH1, KCNH2, KCNH3, KCNH4, KCNH5, KCNH6, KCNH7, KCNH8, KCNIP1, KCNIP2, KCNIP3, KCNIP4, KCNJ1, KCNJ10, KCNJ11, KCNJ12, KCNJ13, KCNJ14, KCNJ15, KCNJ16, KCNJ18, KCNJ2, KCNJ3, KCNJ4, KCNJ5, KCNJ6, KCNJ8, KCNJ9, KCNK1, KCNK10, KCNK12, KCNK13, KCNK15, KCNK16, KCNK17, KCNK18, KCNK2, KCNK3, KCNK4, KCNK5
- KCNK6, KCNK7, KCNK9, KCNMA1, KCNMB1, KCNMB2, KCNMB3, KCNMB4, KCNN1, KCNN2, KCNN3, KCNN4, KCNQ1, KCNQ2, KCNQ3, KCNQ4, KCNQ5, KCNS1, KCNS2, KCNS3, KCNT1, KCNT2, KCNU1, KCNV1, KCNV2, KDELR1, KDELR2, KDELR3, KHSRP, KIF13A, KIF16B, KIF17, KIF18A, KIF20A, KIF28P, KIF5C, KLHL12, KLHL20, KPNA1, KPNA2, KPNA3, KPNA4, KPNA5, KPNA6, KPNA7, KPNB1, LAPTM4A, LAPTM4B, LAPTM5, LASP1
- LBP, LCA5, LCN1, LCN10, LCN12, LCN2, LCN8, LCN9, LDLR, LETM1, LHFPL5, LIN7A, LIN7B, LIN7C, LMAN1, LMAN2, LMBRD1, LPA, LRP2, LRPPRC, LRRC26, LRRC38, LRRC52, LRRC55, LRRC8A, LRRC8B, LRRC8C, LRRC8D, LRRC8E, LRSAM1, LSG1, LTF, LUZP4, LYST, LYVE1, M6PR, MACIR, MAGEL2, MAGOH, MAGOHB, MAGT1, MAMDC4, MAP6, MB, MCFD2, MCM3AP, MCOLN1, MCOLN2, MCOLN3, MCU
- MCUB, MCUR1, MELTF, MFSD1, MFSD10, MFSD12, MFSD14A, MFSD14B, MFSD14CP, MFSD2A, MFSD2B, MFSD3, MFSD4A, MFSD4B, MFSD5, MFSD8, MFSD9, MIA3, MICALL1, MICU1, MIP, MITD1, MMGT1, MOB4, MON2, MPC1, MPC1L, MPC2, MPDU1, MPPE1, MREG, MRPL18, MRS2, MT-ATP6, MT-ATP8, MT-CO1, MT-CO2, MT-CYB, MT-ND1, MT-ND2, MT-ND3, MT-ND4, MT-ND4L, MT-ND5, MT-ND6, MTCH1, MTCH2, MTM1, MTTP, MTX1
- MTX2, MTX3, MVB12A, MVB12B, MVP, MX2, MYO10, MYO1D, MYO5A, MYO5B, MYO6, NACA, NACA2, NACAD, NALCN, NAPA, NAPB, NAPG, NASP, NAXE, NBAS, NCBP1, NCBP2, NCBP3, NDC1, NDEL1, NDUFA1, NDUFA10, NDUFA11, NDUFA12, NDUFA13, NDUFA2, NDUFA3, NDUFA4, NDUFA5, NDUFA6, NDUFA7, NDUFA8, NDUFA9, NDUFAB1, NDUFB1, NDUFB10, NDUFB11, NDUFB2, NDUFB3, NDUFB4, NDUFB5, NDUFB6, NDUFB7, NDUFB8
- NDUFB9, NDUFC1, NDUFC2, NDUFC2-KCTD14, NDUFS1, NDUFS2, NDUFS3, NDUFS4, NDUFS5, NDUFS6, NDUFS7, NDUFS8, NDUFV1, NDUFV2, NDUFV3, NECAP1, NECAP2, NIPA1, NIPA2, NIPAL1, NIPAL4, NKD2, NMD3, NOX1, NOX5, NPC1, NPC1L1, NPC2, NPIPA1, NSF, NUP107, NUP133, NUP153, NUP155, NUP160, NUP188, NUP205, NUP210, NUP214, NUP35, NUP37, NUP42, NUP43, NUP50, NUP54, NUP58, NUP62, NUP62CL, NUP85, NUP88
- NUP93, NUP98, NUTF2, NXF1, NXF2B, NXF3, NXF5, NXT1, NXT2, OAZ1, OBP2A, OBP2B, OCA2, ORAI1, ORAI2, ORAI3, ORM1, ORM2, OSBP, OSBP2, OSBPL10, OSBPL11, OSBPL1A, OSBPL2, OSBPL3, OSBPL5, OSBPL6, OSBPL7, OSBPL8, OSBPL9, OSCP1, OTOP1, OTOP2, OTOP3, P2RX1, P2RX2, P2RX3, P2RX4, P2RX5, P2RX6, P2RX7, PACC1, PAFAH1B1, PAM16, PANX1, PANX2, PANX3, PARP11, PCID2, PCTP
- PDCD6IP, PDZD8, PEA15, PEG10, PEX1, PEX10, PEX12, PEX13, PEX14, PEX2, PEX26, PEX5, PEX7, PGAP1, PHAX, PIEZO1, PIEZO2, PIK3R1, PIK3R2, PITPNA, PITPNB, PITPNC1, PITPNM1, PKD1L1, PKD1L2, PKD1L3, PKD2, PKD2L1, PKD2L2, PKDCC, PLEKHA8, PLEKHF2, PLEKHM1, PLIN3, PLSCR1, PLSCR3, PLTP, PMP2, PNPT1, POLDIP3, POM121, POM121B, POM121C, PPID, PRAF2, PREB, PRELID1, PRELID3A, PTGDS, PTPN23
- QKI, RAB10, RAB11A, RAB11B, RAB11FIP1, RAB11FIP2, RAB11FIP3, RAB11FIP4, RAB11FIP5, RAB12, RAB13, RAB14, RAB15, RAB17, RAB18, RAB1A, RAB1B, RAB1C, RAB20, RAB21, RAB22A, RAB23, RAB24, RAB25, RAB26, RAB29, RAB2A, RAB2B, RAB33B, RAB34, RAB35, RAB36, RAB37, RAB38, RAB39A, RAB39B, RAB3A, RAB3B, RAB3C, RAB3D, RAB3IL1, RAB3IP, RAB4A, RAB4B, RAB5A, RAB5B, RAB5C, RAB6A, RAB6B, RAB7A
- RAB7B, RAB8A, RAB8B, RAB9A, RAB9B, RABEP1, RABEP2, RABGAP1L, RABGEF1, RABIF, RACGAP1, RAE1, RALBP1, RAMP1, RAMP2, RAMP3, RAN, RANBP17, RANBP2, RANBP3, RANBP6, RANGRF, RBM22, RBM33, RBM8A, RBP1, RBP2, RBP3, RBP4, RBP5, RBP7, RBSN, RCN3, RELCH, RFT1, RHAG, RHBDF1, RHBDF2, RHBG, RHCG, RHOB, RHOBTB3, RILP, RILPL1, RILPL2, RIMS1, RIMS3, RIMS4, RINL, RINT1
- RLBP1, RNASEK, RP2, RPH3A, RRBP1, RTN3, RUFY1, RYR1, RYR2, RYR3, S100A13, SAR1A, SAR1B, SARAF, SARNP, SCAMP1, SCAMP2, SCAMP3, SCAMP4, SCAMP5, SCARA5, SCFD1, SCFD2, SCG5, SCN10A, SCN11A, SCN1A, SCN1B, SCN2A, SCN2B, SCN3A, SCN3B, SCN4A, SCN4B, SCN5A, SCN8A, SCN9A, SCNN1A, SCNN1B, SCNN1D, SCNN1G, SCP2, SCYL1, SDAD1, SDHA, SDHB, SDHC, SDHD, SEC13, SEC14L2
- SEC14L3, SEC14L4, SEC16A, SEC16B, SEC22A, SEC22B, SEC22C, SEC23A, SEC23B, SEC24A, SEC24B, SEC24C, SEC24D, SEC31A, SEC31B, SEC61A1, SEC61A2, SEC61B, SEC61G, SEC62, SEC63, SEH1L, SELENBP1, SELENOK, SENP2, SERP1, SERPINA5, SERPINA6, SFT2D1, SFT2D2, SFT2D3, SFXN1, SFXN2, SFXN3, SFXN4, SFXN5, SIDT2, SIGMAR1, SIL1, SLC10A1, SLC10A2, SLC10A3, SLC10A4, SLC10A5, SLC10A6, SLC10A7, SLC11A1, SLC11A2, SLC12A1, SLC12A2
- SLC12A3, SLC12A4, SLC12A5, SLC12A6, SLC12A7, SLC12A8, SLC12A9, SLC13A1, SLC13A2, SLC13A3, SLC13A4, SLC13A5, SLC14A1, SLC14A2, SLC15A1, SLC15A2, SLC15A3, SLC15A4, SLC15A5, SLC16A1, SLC16A10, SLC16A11, SLC16A13, SLC16A14, SLC16A2, SLC16A3, SLC16A4, SLC16A5, SLC16A6, SLC16A7, SLC16A8, SLC16A9, SLC17A1, SLC17A2, SLC17A3, SLC17A4, SLC17A5, SLC17A6, SLC17A7, SLC17A8, SLC17A9, SLC18A1, SLC18A2, SLC18A3, SLC18B1, SLC19A1, SLC19A2, SLC19A3, SLC1A1, SLC1A2
- SLC1A3, SLC1A4, SLC1A5, SLC1A6, SLC1A7, SLC20A1, SLC20A2, SLC22A1, SLC22A10, SLC22A11, SLC22A12, SLC22A14, SLC22A15, SLC22A16, SLC22A17, SLC22A2, SLC22A20P, SLC22A23, SLC22A24, SLC22A25, SLC22A3, SLC22A31, SLC22A4, SLC22A5, SLC22A7, SLC22A8, SLC22A9, SLC23A1, SLC23A2, SLC24A1, SLC24A2, SLC24A3, SLC24A4, SLC24A5, SLC25A1, SLC25A10, SLC25A11, SLC25A12, SLC25A13, SLC25A14, SLC25A15, SLC25A16, SLC25A17, SLC25A18, SLC25A19, SLC25A2, SLC25A20, SLC25A21, SLC25A22, SLC25A23
- SLC25A24, SLC25A25, SLC25A26, SLC25A27, SLC25A28, SLC25A29, SLC25A3, SLC25A30, SLC25A31, SLC25A32, SLC25A33, SLC25A34, SLC25A35, SLC25A36, SLC25A37, SLC25A38, SLC25A39, SLC25A4, SLC25A40, SLC25A41, SLC25A42, SLC25A43, SLC25A44, SLC25A45, SLC25A46, SLC25A47, SLC25A48, SLC25A5, SLC25A51, SLC25A52, SLC25A53, SLC25A6, SLC26A1, SLC26A10P, SLC26A11, SLC26A2, SLC26A3, SLC26A4, SLC26A6, SLC26A7, SLC26A8, SLC27A1, SLC27A2, SLC27A3, SLC27A4, SLC27A5, SLC27A6, SLC28A1, SLC28A2, SLC28A3
- SLC29A1, SLC29A2, SLC29A3, SLC29A4, SLC2A1, SLC2A10, SLC2A11, SLC2A12, SLC2A13, SLC2A14, SLC2A2, SLC2A3, SLC2A4, SLC2A5, SLC2A6, SLC2A7, SLC2A8, SLC30A1, SLC30A10, SLC30A2, SLC30A3, SLC30A4, SLC30A5, SLC30A6, SLC30A7, SLC30A8, SLC30A9, SLC31A1, SLC31A2, SLC32A1, SLC33A1, SLC34A1, SLC34A2, SLC34A3, SLC35A1, SLC35A2, SLC35A3, SLC35A4, SLC35A5, SLC35B1, SLC35B2, SLC35B3, SLC35B4, SLC35C1, SLC35C2, SLC35D1, SLC35D2, SLC35D3, SLC35E1, SLC35F1
- SLC35F2, SLC35F3, SLC35F4, SLC35F5, SLC35F6, SLC36A1, SLC36A2, SLC36A4, SLC37A1, SLC37A2, SLC37A3, SLC37A4, SLC38A1, SLC38A10, SLC38A11, SLC38A2, SLC38A3, SLC38A4, SLC38A6, SLC38A7, SLC38A8, SLC38A9, SLC39A1, SLC39A10, SLC39A11, SLC39A12, SLC39A13, SLC39A14, SLC39A2, SLC39A3, SLC39A4, SLC39A5, SLC39A6, SLC39A7, SLC39A8, SLC39A9, SLC3A1, SLC3A2, SLC40A1, SLC41A1, SLC41A2, SLC41A3, SLC43A1, SLC43A2, SLC43A3, SLC44A1, SLC44A2, SLC44A4, SLC44A5, SLC45A1
- SLC45A2, SLC45A3, SLC45A4, SLC46A1, SLC46A2, SLC46A3, SLC47A1, SLC47A2, SLC48A1, SLC49A3, SLC49A4, SLC4A1, SLC4A10, SLC4A11, SLC4A2, SLC4A3, SLC4A4, SLC4A5, SLC4A7, SLC4A8, SLC4A9, SLC50A1, SLC51A, SLC51B, SLC52A1, SLC52A2, SLC52A3, SLC5A1, SLC5A10, SLC5A11, SLC5A12, SLC5A2, SLC5A3, SLC5A4, SLC5A5, SLC5A6, SLC5A7, SLC5A8, SLC5A9, SLC66A1, SLC6A1, SLC6A11, SLC6A12, SLC6A13, SLC6A14, SLC6A15, SLC6A16, SLC6A17, SLC6A18, SLC6A19
- SLC6A2, SLC6A20, SLC6A3, SLC6A4, SLC6A5, SLC6A6, SLC6A7, SLC6A8, SLC6A9, SLC7A1, SLC7A10, SLC7A11, SLC7A13, SLC7A14, SLC7A2, SLC7A3, SLC7A4, SLC7A5, SLC7A6, SLC7A6OS, SLC7A7, SLC7A8, SLC7A9, SLC8A1, SLC8A2, SLC8A3, SLC8B1, SLC9A1, SLC9A2, SLC9A3, SLC9A4, SLC9A5, SLC9A6, SLC9A7, SLC9A8, SLC9A9, SLC9B1, SLC9B2, SLC9C1, SLC9C2, SLCO1A2, SLCO1B1, SLCO1B3, SLCO1B3-SLCO1B7, SLCO1C1, SLCO2A1, SLCO2B1, SLCO3A1, SLCO4A1, SLCO4C1
- SLCO5A1, SLCO6A1, SMDT1, SNAP23, SNAP29, SNAP91, SNF8, SNUPN, SNX1, SNX10, SNX11, SNX12, SNX13, SNX14, SNX15, SNX16, SNX17, SNX18, SNX19, SNX2, SNX20, SNX21, SNX22, SNX24, SNX25, SNX27, SNX3, SNX30, SNX31, SNX32, SNX33, SNX4, SNX5, SNX6, SNX7, SNX8, SNX9, SORBS1, SORL1, SORT1, SPART, SPIRE1, SPIRE2, SPNS1, SPNS2, SPNS3, SRSF1, SRSF3, SRSF7, STAM
- STAM2, STAR, STARD10, STARD3, STARD4, STARD5, STARD6, STAU2, STEAP2, STEAP3, STEAP4, STIM1, STIM2, STING1, STOML1, STRA6, STX10, STX11, STX12, STX16, STX17, STX18, STX19, STX1A, STX1B, STX3, STX4, STX5, STX6, STX8, STXBP1, STXBP2, STXBP3, STXBP5, STXBP5L, SUPT6H, SURF4, SV2A, SV2B, SV2C, SVOP, SVOPL, SYNRG, SYS1, TAP1, TAP2, TBC1D17, TBC1D5, TCAF1, TCAF2
- TCIRG1, TCN1, TCN2, TESC, TEX2, TF, TFG, TGFBRAP1, THOC1, THOC2, THOC3, THOC5, THOC6, THOC7, TIMM10, TIMM10B, TIMM13, TIMM17A, TIMM17B, TIMM21, TIMM22, TIMM23, TIMM23B, TIMM29, TIMM44, TIMM50, TIMM8A, TIMM8B, TIMM9, TMC1, TMC2, TMC4, TMCC1, TMCO1, TMCO3, TMED1, TMED10, TMED2, TMED3, TMED4, TMED5, TMED7, TMED9, TMEM106B, TMEM109, TMEM115, TMEM163, TMEM165, TMEM175, TMEM241
- TMEM30A, TMEM30B, TMEM37, TMEM38A, TMEM38B, TMEM41B, TMEM63A, TMEM63B, TMEM63C, TMEM9, TMEM94, TMX1, TMX4, TNFAIP8L3, TNKS, TNPO1, TNPO2, TNPO3, TOM1, TOM1L1, TOM1L2, TOMM20, TOMM22, TOMM40, TOMM40L, TOMM5, TOMM6, TOMM7, TPCN1, TPCN2, TPR, TRAK2, TRAM1, TRAM1L1, TRAM2, TRAPPC1, TRAPPC10, TRAPPC11, TRAPPC12, TRAPPC2, TRAPPC2B, TRAPPC2L, TRAPPC3, TRAPPC3L, TRAPPC4, TRAPPC5, TRAPPC6A, TRAPPC8, TRIAP1, TRIM27
- TRIM3, TRIM72, TRPA1, TRPC1, TRPC3, TRPC4, TRPC5, TRPC6, TRPC7, TRPM1, TRPM2, TRPM3, TRPM4, TRPM5, TRPM6, TRPM7, TRPM8, TRPV1, TRPV2, TRPV3, TRPV4, TRPV5, TRPV6, TSG101, TSPO, TSPO2, TTC19, TTC8, TTPA, TTPAL, TTR, TTYH1, TTYH2, TTYH3, TUSC3, TXN, TXN2, TXNL1, TXNRD1, TXNRD3, UBAP1, UBE2O, UBL4A, UCP1, UCP2, UCP3, UNC119, UNC119B, UPF3A, UPF3B
- UQCC4, UQCR10, UQCR11, UQCRB, UQCRC1, UQCRC2, UQCRFS1, UQCRH, UQCRHL, UQCRQ, USE1, USO1, VAMP3, VAMP7, VAMP8, VCP, VDAC1, VDAC2, VDAC3, VIPAS39, VLDLR, VMP1, VPS11, VPS13A, VPS13B, VPS13C, VPS13D, VPS16, VPS18, VPS25, VPS26A, VPS26B, VPS28, VPS29, VPS33A, VPS33B, VPS35, VPS35L, VPS36, VPS37A, VPS37B, VPS37C, VPS37D, VPS39, VPS41, VPS45, VPS4A, VPS4B, VPS50, VPS51
- VPS52, VPS53, VPS54, VPS8, VTA1, VTI1A, VTI1B, WASH2P, WASH3P, WASH4P, WASH6P, WASHC1, WASHC2A, WASHC2C, WASHC3, WASHC4, WASHC5, XBP1, XK, XPO1, XPO4, XPO5, XPO6, XPO7, XPOT, YIF1A, YIF1B, YIPF5, YJEFN3, YKT6, ZACN, ZC3H11A, ZC3H3, ZDHHC5, ZFAND6, ZFP36, ZFP36L1, ZFPL1, ZG16, ZMAT3, ZW10

Category: Transport